Organism: Arabidopsis thaliana

Ligands in cell-cell communication lists:
- ANX1 (Receptor-like protein kinase ANXUR1): listed by PlantPhoneDB; from orthologs
- ANX2 (Receptor-like protein kinase ANXUR2): listed by PlantPhoneDB; from orthologs
- AT1G23410: listed by PlantPhoneDB; from orthologs
- AT1G24140: listed by PlantPhoneDB; from orthologs
- AT1G59970: listed by PlantPhoneDB; from orthologs
- AT2G21480: listed by PlantPhoneDB; from orthologs
- AT2G36170: listed by PlantPhoneDB; from orthologs
- AT2G39360: listed by PlantPhoneDB; from orthologs
- AT4G39110: listed by PlantPhoneDB; from orthologs
- AT5G24010: listed by PlantPhoneDB; from orthologs
- AT5G38990: listed by PlantPhoneDB; from orthologs
- AT5G39000: listed by PlantPhoneDB; from orthologs
- AT5G39020: listed by PlantPhoneDB; from orthologs
- AT5G39030: listed by PlantPhoneDB; from orthologs
- AT5G61350: listed by PlantPhoneDB; from orthologs
- ATMPK13: listed by PlantPhoneDB; from orthologs
- FER (Receptor-like protein kinase FERONIA): listed by PlantPhoneDB; from orthologs
- HERK1 (Receptor-like protein kinase HERK 1): listed by PlantPhoneDB; from orthologs
- HERK2: listed by PlantPhoneDB; from orthologs
- HSP81-2: listed by PlantPhoneDB; from orthologs
- HSP81-3: listed by PlantPhoneDB; from orthologs
- HSP90.1: listed by PlantPhoneDB; from orthologs
- Hsp81.4: listed by PlantPhoneDB; from orthologs
- MMP: listed by PlantPhoneDB; from orthologs
- MPK1 (Mitogen-activated protein kinase 1): listed by PlantPhoneDB; from orthologs
- MPK10 (Mitogen-activated protein kinase 10): listed by PlantPhoneDB; from orthologs
- MPK11 (Mitogen-activated protein kinase 11): listed by PlantPhoneDB; from orthologs
- MPK12 (Mitogen-activated protein kinase 12): listed by PlantPhoneDB; from orthologs
- MPK14 (Mitogen-activated protein kinase 14): listed by PlantPhoneDB; from orthologs
- MPK2 (Mitogen-activated protein kinase 2): listed by PlantPhoneDB; from orthologs
- MPK3 (Mitogen-activated protein kinase 3): listed by PlantPhoneDB; from orthologs
- MPK4 (Mitogen-activated protein kinase 4): listed by PlantPhoneDB; from orthologs
- MPK5 (Mitogen-activated protein kinase 5): listed by PlantPhoneDB; from orthologs
- MPK6 (Mitogen-activated protein kinase 6): listed by PlantPhoneDB; from orthologs
- MPK7 (Mitogen-activated protein kinase 7): listed by PlantPhoneDB; from orthologs
- PAP3 (Purple acid phosphatase 3): listed by PlantPhoneDB; from IntAct
- THE1 (Receptor-like protein kinase THESEUS 1): listed by PlantPhoneDB; from orthologs
- UBQ1: listed by PlantPhoneDB; from orthologs
- UBQ10 (Polyubiquitin 10): listed by PlantPhoneDB; from orthologs
- UBQ11 (Polyubiquitin 11): listed by PlantPhoneDB; from orthologs
- UBQ14 (Polyubiquitin 14): listed by PlantPhoneDB; from orthologs
- UBQ3 (Polyubiquitin 3): listed by PlantPhoneDB; from orthologs
- UBQ5: listed by PlantPhoneDB; from orthologs
- UBQ6: listed by PlantPhoneDB; from orthologs
- UBQ9 (Polyubiquitin 9): listed by PlantPhoneDB; from orthologs

Receptor: AT2G23200